Ligand: IFNA6
Organism: Homo sapiens
Protein name: Interferon alpha-6

Receptors in cell-cell communication lists:
IFNAR1 (Interferon alpha/beta receptor 1): listed by CellCall (via LIANA), CellTalkDB, ConnectomeDB2025, Guide to Pharmacology (via LIANA), LRdb, NicheNet v1, NicheNet v2, OmniPath ligrecextra, Pavlicev 2017, Ramilowski 2015, connectomeDB2020, iTALK; secreted ligand; literature supported; stimulation; PMID 21856167
IFNAR2 (Interferon alpha/beta receptor 2): listed by CellCall (via LIANA), CellTalkDB, ConnectomeDB2025, Guide to Pharmacology (via LIANA), LRdb, NicheNet v1, NicheNet v2, OmniPath ligrecextra, Pavlicev 2017, Ramilowski 2015, connectomeDB2020, iTALK; secreted ligand; literature supported; stimulation; PMID 21856167, 8969169
IFNAR1+IFNAR2: listed by CellCall (via LIANA), CellChatDB (via LIANA), CellChatDB v2, CellPhoneDB v5, Cellinker (via LIANA), ICELLNET (via LIANA), ICELLNET v2, LIANA consensus, OmniPath ligrecextra; IFN-I signalling; secreted signaling; KEGG: hsa04060; Signaling by Interferon; ligand-receptor; Cytokine: type 2; PMID 15032600, 21856167
IFNA2+IFNAR1+IFNAR2: listed by CellPhoneDB (via LIANA), OmniPath ligrecextra